prazosin
Type: chemical
Organism: Homo sapiens
Identifier: CHEBI:8364

Targets:
- prazosin (chemical) down-regulates the activity of ADRA1A by chemical inhibition. PMID 7651358
- prazosin (chemical) down-regulates the activity of ADRA1B by chemical inhibition. PMID 7651358
- prazosin (chemical) down-regulates the activity of ADRA1D by chemical inhibition. PMID 7651358